RHEA:48600: [protein-PII]-uridylyl-L-tyrosine + H2O = [protein-PII]-L-tyrosine + UMP + H(+)

Left side:
- [protein-PII]-uridylyl-L-tyrosine: GENERIC:12148; reactive part uridylyl-L-tyrosine residue (CHEBI:90602)
- H2O [water]: CHEBI:15377; formula H2O, charge 0; SMILES O
Right side:
- [protein-PII]-L-tyrosine: GENERIC:12147; reactive part L-tyrosine residue (CHEBI:46858)
- UMP [uridine 5'-monophosphate(2−)]: CHEBI:57865; formula C9H11N2O9P, charge -2; SMILES O=c1ccn([C@@H]2O[C@H](COP(=O)([O-])[O-])[C@@H](O)[C@H]2O)c(=O)[nH]1
- H(+) [hydron]: CHEBI:15378; formula H, charge 1; SMILES [H+]
Reaction SMILES (left to right): *N[C@@H](CC1=CC=C(OP(=O)([O-])OC[C@H]2O[C@@H](N3C=CC(=O)NC3=O)[C@H](O)[C@@H]2O)C=C1)C(*)=O.[H]O[H]>>*N[C@@H](CC1=CC=C(O)C=C1)C(*)=O.O=C1C=CN([C@@H]2O[C@H](COP(=O)([O-])[O-])[C@@H](O)[C@H]2O)C(=O)N1.[H+]
Status: approved, chemically balanced.
Cross-references: EcoCyc RXN-16381; MetaCyc RXN-16381

Enzymes curated in Swiss-Prot (188 proteins, 188 organisms):
- Azospirillum brasilense: glnD, Bifunctional uridylyltransferase/uridylyl-removing enzyme (Q8RQD1; experimental; PMID:18392451)
- Acinetobacter baumannii (strain AB0057): glnD, Bifunctional uridylyltransferase/uridylyl-removing enzyme (B7I420; by sequence model)
- Acinetobacter baumannii (strain AB307-0294): glnD, Bifunctional uridylyltransferase/uridylyl-removing enzyme (B7H3W7; by sequence model)
- Acinetobacter baumannii (strain ACICU): glnD, Bifunctional uridylyltransferase/uridylyl-removing enzyme (B2HYT7; by sequence model)
- Acinetobacter baumannii (strain ATCC 17978 / DSM 105126 / CIP 53.77 / LMG 1025 / NCDC KC755 / 5377): glnD, Bifunctional uridylyltransferase/uridylyl-removing enzyme (A3M4Q8; by sequence model)
- Acinetobacter baumannii (strain AYE): glnD, Bifunctional uridylyltransferase/uridylyl-removing enzyme (B0VC63; by sequence model)
- Acinetobacter baumannii (strain SDF): glnD, Bifunctional uridylyltransferase/uridylyl-removing enzyme (B0VR80; by sequence model)
- Acinetobacter baylyi (strain ATCC 33305 / BD413 / ADP1): glnD, Bifunctional uridylyltransferase/uridylyl-removing enzyme (Q6FAM5; by sequence model)
- Agrobacterium fabrum (strain C58 / ATCC 33970) (Agrobacterium tumefaciens (strain C58)): glnD, Bifunctional uridylyltransferase/uridylyl-removing enzyme (Q8UIF1; by sequence model)
- Aliivibrio fischeri (strain ATCC 700601 / ES114) (Vibrio fischeri): glnD, Bifunctional uridylyltransferase/uridylyl-removing enzyme (Q9XC07; by sequence model)
- Aliivibrio fischeri (strain MJ11) (Vibrio fischeri): glnD, Bifunctional uridylyltransferase/uridylyl-removing enzyme (B5F9X8; by sequence model)
- Aromatoleum aromaticum (strain DSM 19018 / LMG 30748 / EbN1) (Azoarcus sp. (strain EbN1)): glnD, Bifunctional uridylyltransferase/uridylyl-removing enzyme (Q5NZH8; by sequence model)
- Azotobacter vinelandii: glnD, Bifunctional uridylyltransferase/uridylyl-removing enzyme (P36223; by sequence model)
- Azotobacter vinelandii (strain DJ / ATCC BAA-1303): glnD, Bifunctional uridylyltransferase/uridylyl-removing enzyme (C1DSU8; by sequence model)
- Bordetella avium (strain 197N): glnD, Bifunctional uridylyltransferase/uridylyl-removing enzyme (Q2L165; by sequence model)
- Bordetella bronchiseptica (strain ATCC BAA-588 / NCTC 13252 / RB50) (Alcaligenes bronchisepticus): glnD, Bifunctional uridylyltransferase/uridylyl-removing enzyme (Q7WJ96; by sequence model)
- Bordetella parapertussis (strain 12822 / ATCC BAA-587 / NCTC 13253): glnD, Bifunctional uridylyltransferase/uridylyl-removing enzyme (Q7WA62; by sequence model)
- Bordetella pertussis (strain Tohama I / ATCC BAA-589 / NCTC 13251): glnD, Bifunctional uridylyltransferase/uridylyl-removing enzyme (Q7VYD2; by sequence model)
- Bradyrhizobium diazoefficiens (strain JCM 10833 / BCRC 13528 / IAM 13628 / NBRC 14792 / USDA 110): glnD, Bifunctional uridylyltransferase/uridylyl-removing enzyme (Q89VX9; by sequence model)
- Bradyrhizobium sp. (strain BTAi1 / ATCC BAA-1182): glnD, Bifunctional uridylyltransferase/uridylyl-removing enzyme (A5ETJ9; by sequence model)
- Bradyrhizobium sp. (strain ORS 278): glnD, Bifunctional uridylyltransferase/uridylyl-removing enzyme (A4YKP3; by sequence model)
- Brucella abortus (strain 2308): glnD, Bifunctional uridylyltransferase/uridylyl-removing enzyme (Q2YNZ1; by sequence model)
- Brucella abortus (strain S19): glnD, Bifunctional uridylyltransferase/uridylyl-removing enzyme (B2S8D8; by sequence model)
- Brucella abortus biovar 1 (strain 9-941): glnD, Bifunctional uridylyltransferase/uridylyl-removing enzyme (Q57FN0; by sequence model)
- Brucella anthropi (strain ATCC 49188 / DSM 6882 / CCUG 24695 / JCM 21032 / LMG 3331 / NBRC 15819 / NCTC 12168 / Alc 37) (Ochrobactrum anthropi): glnD, Bifunctional uridylyltransferase/uridylyl-removing enzyme (A6WV84; by sequence model)
- Brucella melitensis biotype 1 (strain ATCC 23456 / CCUG 17765 / NCTC 10094 / 16M): glnD, Bifunctional uridylyltransferase/uridylyl-removing enzyme (Q8YES3; by sequence model)
- Brucella melitensis biotype 2 (strain ATCC 23457): glnD, Bifunctional uridylyltransferase/uridylyl-removing enzyme (C0RGK0; by sequence model)
- Brucella ovis (strain ATCC 25840 / 63/290 / NCTC 10512): glnD, Bifunctional uridylyltransferase/uridylyl-removing enzyme (A5VN81; by sequence model)
- Brucella suis (strain ATCC 23445 / NCTC 10510): glnD, Bifunctional uridylyltransferase/uridylyl-removing enzyme (B0CIQ3; by sequence model)
- Brucella suis biovar 1 (strain 1330): glnD, Bifunctional uridylyltransferase/uridylyl-removing enzyme (Q8G312; by sequence model)
- Burkholderia ambifaria (strain MC40-6): glnD, Bifunctional uridylyltransferase/uridylyl-removing enzyme (B1YS76; by sequence model)
- Burkholderia lata (strain ATCC 17760 / DSM 23089 / LMG 22485 / NCIMB 9086 / R18194 / 383): glnD, Bifunctional uridylyltransferase/uridylyl-removing enzyme (Q39F41; by sequence model)
- Burkholderia mallei (strain ATCC 23344): glnD, Bifunctional uridylyltransferase/uridylyl-removing enzyme (Q62JC2; by sequence model)
- Burkholderia mallei (strain NCTC 10229): glnD, Bifunctional uridylyltransferase/uridylyl-removing enzyme (A2SB69; by sequence model)
- Burkholderia mallei (strain NCTC 10247): glnD, Bifunctional uridylyltransferase/uridylyl-removing enzyme (A3MKU6; by sequence model)
- Burkholderia mallei (strain SAVP1): glnD, Bifunctional uridylyltransferase/uridylyl-removing enzyme (A1V572; by sequence model)
- Burkholderia orbicola (strain AU 1054): glnD, Bifunctional uridylyltransferase/uridylyl-removing enzyme (Q1BHI4; by sequence model)
- Burkholderia orbicola (strain MC0-3): glnD, Bifunctional uridylyltransferase/uridylyl-removing enzyme (B1JUF2; by sequence model)
- Burkholderia pseudomallei (strain 1106a): glnD, Bifunctional uridylyltransferase/uridylyl-removing enzyme (A3NWN4; by sequence model)
- Burkholderia pseudomallei (strain 1710b): glnD, Bifunctional uridylyltransferase/uridylyl-removing enzyme (Q3JR26; by sequence model)
- Burkholderia pseudomallei (strain 668): glnD, Bifunctional uridylyltransferase/uridylyl-removing enzyme (A3NAV0; by sequence model)
- Burkholderia pseudomallei (strain K96243): glnD, Bifunctional uridylyltransferase/uridylyl-removing enzyme (Q63T10; by sequence model)
- Burkholderia thailandensis (strain ATCC 700388 / DSM 13276 / CCUG 48851 / CIP 106301 / E264): glnD, Bifunctional uridylyltransferase/uridylyl-removing enzyme (Q2SX00; by sequence model)
- Burkholderia vietnamiensis (strain G4 / LMG 22486) (Burkholderia cepacia (strain R1808)): glnD, Bifunctional uridylyltransferase/uridylyl-removing enzyme (A4JF78; by sequence model)
- Caulobacter vibrioides (strain ATCC 19089 / CIP 103742 / CB 15) (Caulobacter crescentus): glnD, Bifunctional uridylyltransferase/uridylyl-removing enzyme (Q9AC53; by sequence model)
- Caulobacter vibrioides (strain NA1000 / CB15N) (Caulobacter crescentus): glnD, Bifunctional uridylyltransferase/uridylyl-removing enzyme (B8GWX0; by sequence model)
- Cereibacter sphaeroides (strain ATCC 17023 / DSM 158 / JCM 6121 / CCUG 31486 / LMG 2827 / NBRC 12203 / NCIMB 8253 / ATH 2.4.1.) (Rhodobacter sphaeroides): glnD, Bifunctional uridylyltransferase/uridylyl-removing enzyme (Q3J5H6; by sequence model)
- Chromobacterium violaceum (strain ATCC 12472 / DSM 30191 / JCM 1249 / CCUG 213 / NBRC 12614 / NCIMB 9131 / NCTC 9757 / MK): glnD, Bifunctional uridylyltransferase/uridylyl-removing enzyme (Q7NTY6; by sequence model)
- Citrobacter koseri (strain ATCC BAA-895 / CDC 4225-83 / SGSC4696): glnD, Bifunctional uridylyltransferase/uridylyl-removing enzyme (A8ALC3; by sequence model)
- Colwellia psychrerythraea (strain 34H / ATCC BAA-681) (Vibrio psychroerythus): glnD, Bifunctional uridylyltransferase/uridylyl-removing enzyme (Q485H4; by sequence model)
- Corynebacterium glutamicum (strain ATCC 13032 / DSM 20300 / JCM 1318 / BCRC 11384 / CCUG 27702 / LMG 3730 / NBRC 12168 / NCIMB 10025 / NRRL B-2784 / 534): glnD, Bifunctional uridylyltransferase/uridylyl-removing enzyme (Q9X706)
- Cronobacter sakazakii (strain ATCC BAA-894) (Enterobacter sakazakii): glnD, Bifunctional uridylyltransferase/uridylyl-removing enzyme (A7MGS0; by sequence model)
- Cupriavidus metallidurans (strain ATCC 43123 / DSM 2839 / NBRC 102507 / CH34) (Ralstonia metallidurans): glnD, Bifunctional uridylyltransferase/uridylyl-removing enzyme (Q1LNG0; by sequence model)
- Cupriavidus pinatubonensis (strain JMP 134 / LMG 1197) (Cupriavidus necator (strain JMP 134)): glnD, Bifunctional uridylyltransferase/uridylyl-removing enzyme (Q470D5; by sequence model)
- Dechloromonas aromatica (strain RCB): glnD, Bifunctional uridylyltransferase/uridylyl-removing enzyme (Q47F95; by sequence model)
- Ectopseudomonas mendocina (strain ymp) (Pseudomonas mendocina): glnD, Bifunctional uridylyltransferase/uridylyl-removing enzyme (A4XWU3; by sequence model)
- Erythrobacter litoralis (strain HTCC2594): glnD, Bifunctional uridylyltransferase/uridylyl-removing enzyme (Q2N784; by sequence model)
- Escherichia coli (strain 55989 / EAEC): glnD, Bifunctional uridylyltransferase/uridylyl-removing enzyme (B7LGM7; by sequence model)
- Escherichia coli (strain ATCC 8739 / DSM 1576 / NBRC 3972 / NCIMB 8545 / WDCM 00012 / Crooks): glnD, Bifunctional uridylyltransferase/uridylyl-removing enzyme (B1IQH4; by sequence model)
- Escherichia coli (strain K12 / DH10B): glnD, Bifunctional uridylyltransferase/uridylyl-removing enzyme (B1XD36; by sequence model)
- Escherichia coli (strain K12 / MC4100 / BW2952): glnD, Bifunctional uridylyltransferase/uridylyl-removing enzyme (C4ZRQ9; by sequence model)
- Escherichia coli (strain K12): glnD, Bifunctional uridylyltransferase/uridylyl-removing enzyme (P27249; by sequence model)
- Escherichia coli (strain SE11): glnD, Bifunctional uridylyltransferase/uridylyl-removing enzyme (B6HZE1; by sequence model)
- Escherichia coli (strain SMS-3-5 / SECEC): glnD, Bifunctional uridylyltransferase/uridylyl-removing enzyme (B1LGW8; by sequence model)
- Escherichia coli (strain UTI89 / UPEC): glnD, Bifunctional uridylyltransferase/uridylyl-removing enzyme (Q1RG23; by sequence model)
- Escherichia coli O127:H6 (strain E2348/69 / EPEC): glnD, Bifunctional uridylyltransferase/uridylyl-removing enzyme (B7UIL2; by sequence model)
- Escherichia coli O139:H28 (strain E24377A / ETEC): glnD, Bifunctional uridylyltransferase/uridylyl-removing enzyme (A7ZHQ7; by sequence model)
- Escherichia coli O157:H7: glnD, Bifunctional uridylyltransferase/uridylyl-removing enzyme (Q8X8Y6; by sequence model)
- Escherichia coli O157:H7 (strain EC4115 / EHEC): glnD, Bifunctional uridylyltransferase/uridylyl-removing enzyme (B5Z0E5; by sequence model)
- Escherichia coli O17:K52:H18 (strain UMN026 / ExPEC): glnD, Bifunctional uridylyltransferase/uridylyl-removing enzyme (B7N834; by sequence model)
- Escherichia coli O1:K1 / APEC: glnD, Bifunctional uridylyltransferase/uridylyl-removing enzyme (A1A7L1; by sequence model)
- Escherichia coli O45:K1 (strain S88 / ExPEC): glnD, Bifunctional uridylyltransferase/uridylyl-removing enzyme (B7MBE8; by sequence model)
- Escherichia coli O6:H1 (strain CFT073 / ATCC 700928 / UPEC): glnD, Bifunctional uridylyltransferase/uridylyl-removing enzyme (Q8CY19; by sequence model)
- Escherichia coli O6:K15:H31 (strain 536 / UPEC): glnD, Bifunctional uridylyltransferase/uridylyl-removing enzyme (Q0TLG6; by sequence model)
- Escherichia coli O7:K1 (strain IAI39 / ExPEC): glnD, Bifunctional uridylyltransferase/uridylyl-removing enzyme (B7NIC8; by sequence model)
- Escherichia coli O8 (strain IAI1): glnD, Bifunctional uridylyltransferase/uridylyl-removing enzyme (B7M1A6; by sequence model)
- Escherichia coli O81 (strain ED1a): glnD, Bifunctional uridylyltransferase/uridylyl-removing enzyme (B7MP27; by sequence model)
- Escherichia coli O9:H4 (strain HS): glnD, Bifunctional uridylyltransferase/uridylyl-removing enzyme (A7ZWB3; by sequence model)
- Escherichia fergusonii (strain ATCC 35469 / DSM 13698 / CCUG 18766 / IAM 14443 / JCM 21226 / LMG 7866 / NBRC 102419 / NCTC 12128 / CDC 0568-73): glnD, Bifunctional uridylyltransferase/uridylyl-removing enzyme (B7LWA6; by sequence model)
- Gillisella ampelina (strain ATCC BAA-846 / DSM 112012 / S4) (Agrobacterium vitis): glnD, Bifunctional uridylyltransferase/uridylyl-removing enzyme (B9JZI2; by sequence model)
- Gluconobacter oxydans (strain 621H) (Gluconobacter suboxydans): glnD, Bifunctional uridylyltransferase/uridylyl-removing enzyme (Q5FPT6; by sequence model)
- Haemophilus influenzae (strain 86-028NP): glnD, Bifunctional uridylyltransferase/uridylyl-removing enzyme (Q4QJM6; by sequence model)
- Haemophilus influenzae (strain ATCC 51907 / DSM 11121 / KW20 / Rd): glnD, Bifunctional uridylyltransferase/uridylyl-removing enzyme (P43919; by sequence model)
- Haemophilus influenzae (strain PittEE): glnD, Bifunctional uridylyltransferase/uridylyl-removing enzyme (A5UBF9; by sequence model)
- Hydrogenovibrio crunogenus (strain DSM 25203 / XCL-2) (Thiomicrospira crunogena): glnD, Bifunctional uridylyltransferase/uridylyl-removing enzyme (Q31G41; by sequence model)
- Idiomarina loihiensis (strain ATCC BAA-735 / DSM 15497 / L2-TR): glnD, Bifunctional uridylyltransferase/uridylyl-removing enzyme (Q5QXT0; by sequence model)
- Klebsiella oxytoca: glnD, Bifunctional uridylyltransferase/uridylyl-removing enzyme (P41393; by sequence model)
- Legionella pneumophila (strain Corby): glnD, Bifunctional uridylyltransferase/uridylyl-removing enzyme (A5ICM0; by sequence model)
- Legionella pneumophila (strain Lens): glnD, Bifunctional uridylyltransferase/uridylyl-removing enzyme (Q5WVX6; by sequence model)
- Legionella pneumophila (strain Paris): glnD, Bifunctional uridylyltransferase/uridylyl-removing enzyme (Q5X4J1; by sequence model)
- Legionella pneumophila subsp. pneumophila (strain Philadelphia 1 / ATCC 33152 / DSM 7513): glnD, Bifunctional uridylyltransferase/uridylyl-removing enzyme (Q5ZUS2; by sequence model)
- Mannheimia succiniciproducens (strain KCTC 0769BP / MBEL55E): glnD, Bifunctional uridylyltransferase/uridylyl-removing enzyme (Q65SZ8; by sequence model)
- Mesorhizobium japonicum (strain LMG 29417 / CECT 9101 / MAFF 303099) (Mesorhizobium loti (strain MAFF 303099)): glnD, Bifunctional uridylyltransferase/uridylyl-removing enzyme (Q98C27; by sequence model)
- Methylococcus capsulatus (strain ATCC 33009 / NCIMB 11132 / Bath): glnD, Bifunctional uridylyltransferase/uridylyl-removing enzyme (Q60BB2; by sequence model)
- Mycobacterium tuberculosis (strain ATCC 25177 / H37Ra): glnD, Bifunctional uridylyltransferase/uridylyl-removing enzyme (A5U6S3; by sequence model)
- Mycobacterium tuberculosis (strain ATCC 25618 / H37Rv): glnD, Bifunctional uridylyltransferase/uridylyl-removing enzyme (P9WN29; by sequence model)
- Mycobacterium tuberculosis (strain CDC 1551 / Oshkosh): glnD, Bifunctional uridylyltransferase/uridylyl-removing enzyme (P9WN28; by sequence model)
- Neisseria gonorrhoeae (strain ATCC 700825 / FA 1090): glnD, Bifunctional uridylyltransferase/uridylyl-removing enzyme (Q5F8H5; by sequence model)
- Neisseria gonorrhoeae (strain NCCP11945): glnD, Bifunctional uridylyltransferase/uridylyl-removing enzyme (B4RLK3; by sequence model)
- Neisseria meningitidis serogroup A / serotype 4A (strain DSM 15465 / Z2491): glnD, Bifunctional uridylyltransferase/uridylyl-removing enzyme (Q9JUC9; by sequence model)
- Neisseria meningitidis serogroup B (strain ATCC BAA-335 / MC58): glnD, Bifunctional uridylyltransferase/uridylyl-removing enzyme (Q9JZB4; by sequence model)
- Neisseria meningitidis serogroup C (strain 053442): glnD, Bifunctional uridylyltransferase/uridylyl-removing enzyme (A9LZ86; by sequence model)
- Neisseria meningitidis serogroup C / serotype 2a (strain ATCC 700532 / DSM 15464 / FAM18): glnD, Bifunctional uridylyltransferase/uridylyl-removing enzyme (A1KU16; by sequence model)
- Nitrobacter hamburgensis (strain DSM 10229 / NCIMB 13809 / X14): glnD, Bifunctional uridylyltransferase/uridylyl-removing enzyme (Q1QRM1; by sequence model)
- Nitrobacter winogradskyi (strain ATCC 25391 / DSM 10237 / CIP 104748 / NCIMB 11846 / Nb-255): glnD, Bifunctional uridylyltransferase/uridylyl-removing enzyme (Q3SWE0; by sequence model)
- Nitrosococcus oceani (strain ATCC 19707 / BCRC 17464 / JCM 30415 / NCIMB 11848 / C-107): glnD, Bifunctional uridylyltransferase/uridylyl-removing enzyme (Q3JCX7; by sequence model)
- Nitrosospira multiformis (strain ATCC 25196 / NCIMB 11849 / C 71): glnD, Bifunctional uridylyltransferase/uridylyl-removing enzyme (Q2Y5Q1; by sequence model)
- Novosphingobium aromaticivorans (strain ATCC 700278 / DSM 12444 / CCUG 56034 / CIP 105152 / NBRC 16084 / F199): glnD, Bifunctional uridylyltransferase/uridylyl-removing enzyme (Q2GAJ4; by sequence model)
- Pasteurella multocida (strain Pm70): glnD, Bifunctional uridylyltransferase/uridylyl-removing enzyme (Q9CNH1; by sequence model)
- Pectobacterium atrosepticum (strain SCRI 1043 / ATCC BAA-672) (Erwinia carotovora subsp. atroseptica): glnD, Bifunctional uridylyltransferase/uridylyl-removing enzyme (Q6D8E5; by sequence model)
- Pectobacterium carotovorum subsp. carotovorum (strain PC1): glnD, Bifunctional uridylyltransferase/uridylyl-removing enzyme (C6DAI1; by sequence model)
- Phenylobacterium zucineum (strain HLK1): glnD, Bifunctional uridylyltransferase/uridylyl-removing enzyme (B4RC79; by sequence model)
- Photobacterium profundum (strain SS9): glnD, Bifunctional uridylyltransferase/uridylyl-removing enzyme (Q6LN22; by sequence model)
- Photorhabdus laumondii subsp. laumondii (strain DSM 15139 / CIP 105565 / TT01) (Photorhabdus luminescens subsp. laumondii): glnD, Bifunctional uridylyltransferase/uridylyl-removing enzyme (Q7N8P9; by sequence model)
- Pseudoalteromonas translucida (strain TAC 125): glnD, Bifunctional uridylyltransferase/uridylyl-removing enzyme (Q3IIZ7; by sequence model)
- Pseudomonas aeruginosa (strain ATCC 15692 / DSM 22644 / CIP 104116 / JCM 14847 / LMG 12228 / 1C / PRS 101 / PAO1): glnD, Bifunctional uridylyltransferase/uridylyl-removing enzyme (Q9Z9H0; by sequence model)
- Pseudomonas aeruginosa (strain LESB58): glnD, Bifunctional uridylyltransferase/uridylyl-removing enzyme (B7V7F5; by sequence model)
- Pseudomonas aeruginosa (strain UCBPP-PA14): glnD, Bifunctional uridylyltransferase/uridylyl-removing enzyme (Q02RD0; by sequence model)
- Pseudomonas entomophila (strain DSM 28517 / CCUG 61470 / CECT 7985 / L48): glnD, Bifunctional uridylyltransferase/uridylyl-removing enzyme (Q1I624; by sequence model)
- Pseudomonas fluorescens (strain ATCC BAA-477 / NRRL B-23932 / Pf-5): glnD, Bifunctional uridylyltransferase/uridylyl-removing enzyme (Q4KHH8; by sequence model)
- Pseudomonas fluorescens (strain Pf0-1): glnD, Bifunctional uridylyltransferase/uridylyl-removing enzyme (Q3KHB4; by sequence model)
- Pseudomonas fluorescens (strain SBW25): glnD, Bifunctional uridylyltransferase/uridylyl-removing enzyme (C3K5E4; by sequence model)
- Pseudomonas paraeruginosa (strain DSM 24068 / PA7) (Pseudomonas aeruginosa (strain PA7)): glnD, Bifunctional uridylyltransferase/uridylyl-removing enzyme (A6V1D0; by sequence model)
- Pseudomonas putida (strain ATCC 47054 / DSM 6125 / CFBP 8728 / NCIMB 11950 / KT2440): glnD, Bifunctional uridylyltransferase/uridylyl-removing enzyme (Q88MI2; by sequence model)
- Pseudomonas putida (strain ATCC 700007 / DSM 6899 / JCM 31910 / BCRC 17059 / LMG 24140 / F1): glnD, Bifunctional uridylyltransferase/uridylyl-removing enzyme (A5W852; by sequence model)
- Pseudomonas putida (strain GB-1): glnD, Bifunctional uridylyltransferase/uridylyl-removing enzyme (B0KS97; by sequence model)
- Pseudomonas putida (strain W619): glnD, Bifunctional uridylyltransferase/uridylyl-removing enzyme (B1JBR2; by sequence model)
- Pseudomonas savastanoi pv. phaseolicola (strain 1448A / Race 6) (Pseudomonas syringae pv. phaseolicola (strain 1448A / Race 6)): glnD, Bifunctional uridylyltransferase/uridylyl-removing enzyme (Q48F57; by sequence model)
- Pseudomonas syringae pv. syringae (strain B728a): glnD, Bifunctional uridylyltransferase/uridylyl-removing enzyme (Q4ZWT0; by sequence model)
- Pseudomonas syringae pv. tomato (strain ATCC BAA-871 / DC3000): glnD, Bifunctional uridylyltransferase/uridylyl-removing enzyme (Q886P5; by sequence model)
- Psychrobacter arcticus (strain DSM 17307 / VKM B-2377 / 273-4): glnD, Bifunctional uridylyltransferase/uridylyl-removing enzyme (Q4FUP5; by sequence model)
- Psychrobacter cryohalolentis (strain ATCC BAA-1226 / DSM 17306 / VKM B-2378 / K5): glnD, Bifunctional uridylyltransferase/uridylyl-removing enzyme (Q1QDM9; by sequence model)
- Psychrobacter sp. (strain PRwf-1): glnD, Bifunctional uridylyltransferase/uridylyl-removing enzyme (A5WCX0; by sequence model)
- Ralstonia nicotianae (strain ATCC BAA-1114 / GMI1000) (Ralstonia solanacearum): glnD, Bifunctional uridylyltransferase/uridylyl-removing enzyme (Q8XZJ3; by sequence model)
- Rhizobium leguminosarum bv. viciae: glnD, Bifunctional uridylyltransferase/uridylyl-removing enzyme (Q9RAE4; by sequence model)
- Rhizobium meliloti (strain 1021) (Ensifer meliloti) (Sinorhizobium meliloti): glnD, Bifunctional uridylyltransferase/uridylyl-removing enzyme (P56884; by sequence model)
- Rhizobium tropici: glnD, Bifunctional uridylyltransferase/uridylyl-removing enzyme (Q53245; by sequence model)
- Rhodopseudomonas palustris (strain ATCC BAA-98 / CGA009): glnD, Bifunctional uridylyltransferase/uridylyl-removing enzyme (P62223; by sequence model)
- Rhodospirillum rubrum (strain ATCC 11170 / ATH 1.1.1 / DSM 467 / LMG 4362 / NCIMB 8255 / S1): glnD, Bifunctional uridylyltransferase/uridylyl-removing enzyme (Q2RNG2; by sequence model)
- Ruegeria pomeroyi (strain ATCC 700808 / DSM 15171 / DSS-3) (Silicibacter pomeroyi): glnD, Bifunctional uridylyltransferase/uridylyl-removing enzyme (Q5LWE5; by sequence model)
- Salmonella agona (strain SL483): glnD, Bifunctional uridylyltransferase/uridylyl-removing enzyme (B5F8S8; by sequence model)
- Salmonella arizonae (strain ATCC BAA-731 / CDC346-86 / RSK2980): glnD, Bifunctional uridylyltransferase/uridylyl-removing enzyme (A9MPJ5; by sequence model)
- Salmonella choleraesuis (strain SC-B67): glnD, Bifunctional uridylyltransferase/uridylyl-removing enzyme (Q57T41; by sequence model)
- Salmonella dublin (strain CT_02021853): glnD, Bifunctional uridylyltransferase/uridylyl-removing enzyme (B5FJ14; by sequence model)
- Salmonella enteritidis PT4 (strain P125109): glnD, Bifunctional uridylyltransferase/uridylyl-removing enzyme (B5R3H9; by sequence model)
- Salmonella gallinarum (strain 287/91 / NCTC 13346): glnD, Bifunctional uridylyltransferase/uridylyl-removing enzyme (B5RHF2; by sequence model)
- Salmonella heidelberg (strain SL476): glnD, Bifunctional uridylyltransferase/uridylyl-removing enzyme (B4TK42; by sequence model)
- Salmonella newport (strain SL254): glnD, Bifunctional uridylyltransferase/uridylyl-removing enzyme (B4SUZ6; by sequence model)
- Salmonella paratyphi A (strain AKU_12601): glnD, Bifunctional uridylyltransferase/uridylyl-removing enzyme (B5BL94; by sequence model)
- Salmonella paratyphi A (strain ATCC 9150 / SARB42): glnD, Bifunctional uridylyltransferase/uridylyl-removing enzyme (Q5PD56; by sequence model)
- Salmonella schwarzengrund (strain CVM19633): glnD, Bifunctional uridylyltransferase/uridylyl-removing enzyme (B4TXR9; by sequence model)
- Salmonella typhi: glnD, Bifunctional uridylyltransferase/uridylyl-removing enzyme (Q8Z9A7; by sequence model)
- Salmonella typhimurium (strain LT2 / SGSC1412 / ATCC 700720): glnD, Bifunctional uridylyltransferase/uridylyl-removing enzyme (P23679; by sequence model)
- Serratia proteamaculans (strain 568): glnD, Bifunctional uridylyltransferase/uridylyl-removing enzyme (A8GIE8; by sequence model)
- Shewanella oneidensis (strain ATCC 700550 / JCM 31522 / CIP 106686 / LMG 19005 / NCIMB 14063 / MR-1): glnD, Bifunctional uridylyltransferase/uridylyl-removing enzyme (Q8EGH8; by sequence model)
- Shigella boydii serotype 18 (strain CDC 3083-94 / BS512): glnD, Bifunctional uridylyltransferase/uridylyl-removing enzyme (B2U309; by sequence model)
- Shigella boydii serotype 4 (strain Sb227): glnD, Bifunctional uridylyltransferase/uridylyl-removing enzyme (Q325X3; by sequence model)
- Shigella dysenteriae serotype 1 (strain Sd197): glnD, Bifunctional uridylyltransferase/uridylyl-removing enzyme (Q32JU2; by sequence model)
- Shigella flexneri: glnD, Bifunctional uridylyltransferase/uridylyl-removing enzyme (Q83MD4; by sequence model)
- Shigella flexneri serotype 5b (strain 8401): glnD, Bifunctional uridylyltransferase/uridylyl-removing enzyme (Q0T842; by sequence model)
- Shigella sonnei (strain Ss046): glnD, Bifunctional uridylyltransferase/uridylyl-removing enzyme (Q3Z5J1; by sequence model)
- Sinorhizobium medicae (strain WSM419) (Ensifer medicae): glnD, Bifunctional uridylyltransferase/uridylyl-removing enzyme (A6U5G1; by sequence model)
- Sodalis glossinidius (strain morsitans): glnD, Bifunctional uridylyltransferase/uridylyl-removing enzyme (Q2NRK5; by sequence model)
- Streptomyces coelicolor (strain ATCC BAA-471 / A3(2) / M145): glnD, Bifunctional uridylyltransferase/uridylyl-removing enzyme (O69873; by sequence model)
- Stutzerimonas stutzeri (strain A1501) (Pseudomonas stutzeri): glnD, Bifunctional uridylyltransferase/uridylyl-removing enzyme (A4VJR9; by sequence model)
- Thiobacillus denitrificans (strain ATCC 25259 / T1): glnD, Bifunctional uridylyltransferase/uridylyl-removing enzyme (Q3SKP1; by sequence model)
- Vibrio atlanticus (strain LGP32) (Vibrio splendidus (strain Mel32)): glnD, Bifunctional uridylyltransferase/uridylyl-removing enzyme (B7VIS0; by sequence model)
- Vibrio campbellii (strain ATCC BAA-1116): glnD, Bifunctional uridylyltransferase/uridylyl-removing enzyme (A7N1X9; by sequence model)
- Vibrio cholerae serotype O1 (strain ATCC 39315 / El Tor Inaba N16961): glnD, Bifunctional uridylyltransferase/uridylyl-removing enzyme (Q9KPV0; by sequence model)
- Vibrio parahaemolyticus serotype O3:K6 (strain RIMD 2210633): glnD, Bifunctional uridylyltransferase/uridylyl-removing enzyme (Q87MD6; by sequence model)
- Vibrio vulnificus (strain CMCP6): glnD, Bifunctional uridylyltransferase/uridylyl-removing enzyme (Q8DBG3; by sequence model)
- Vibrio vulnificus (strain YJ016): glnD, Bifunctional uridylyltransferase/uridylyl-removing enzyme (Q7MIF8; by sequence model)
- Xanthomonas campestris pv. campestris (strain 8004): glnD, Bifunctional uridylyltransferase/uridylyl-removing enzyme (Q4USS0; by sequence model)
- Xanthomonas campestris pv. campestris (strain ATCC 33913 / DSM 3586 / NCPPB 528 / LMG 568 / P 25): glnD, Bifunctional uridylyltransferase/uridylyl-removing enzyme (Q8PAU4; by sequence model)
- Xanthomonas campestris pv. campestris (strain B100): glnD, Bifunctional uridylyltransferase/uridylyl-removing enzyme (B0RW57; by sequence model)
- Xanthomonas citri pv. citri (strain 306): glnD, Bifunctional uridylyltransferase/uridylyl-removing enzyme (Q8PMJ8; by sequence model)
- Xanthomonas euvesicatoria pv. vesicatoria (strain 85-10) (Xanthomonas campestris pv. vesicatoria): glnD, Bifunctional uridylyltransferase/uridylyl-removing enzyme (Q3BVJ6; by sequence model)
- Xanthomonas oryzae pv. oryzae (strain KACC10331 / KXO85): glnD, Bifunctional uridylyltransferase/uridylyl-removing enzyme (Q5H1D3; by sequence model)
- Xanthomonas oryzae pv. oryzae (strain MAFF 311018): glnD, Bifunctional uridylyltransferase/uridylyl-removing enzyme (Q2P497; by sequence model)
- Yersinia enterocolitica serotype O:8 / biotype 1B (strain NCTC 13174 / 8081): glnD, Bifunctional uridylyltransferase/uridylyl-removing enzyme (A1JP85; by sequence model)
- Yersinia pestis: glnD, Bifunctional uridylyltransferase/uridylyl-removing enzyme (Q8ZH68; by sequence model)
- Yersinia pestis (strain Pestoides F): glnD, Bifunctional uridylyltransferase/uridylyl-removing enzyme (A4TL94; by sequence model)
- Yersinia pestis bv. Antiqua (strain Angola): glnD, Bifunctional uridylyltransferase/uridylyl-removing enzyme (A9R397; by sequence model)
- Yersinia pestis bv. Antiqua (strain Antiqua): glnD, Bifunctional uridylyltransferase/uridylyl-removing enzyme (Q1CAN8; by sequence model)
- Yersinia pestis bv. Antiqua (strain Nepal516): glnD, Bifunctional uridylyltransferase/uridylyl-removing enzyme (Q1CFE4; by sequence model)
- Yersinia pseudotuberculosis serotype I (strain IP32953): glnD, Bifunctional uridylyltransferase/uridylyl-removing enzyme (Q667I7; by sequence model)
- Yersinia pseudotuberculosis serotype O:1b (strain IP 31758): glnD, Bifunctional uridylyltransferase/uridylyl-removing enzyme (A7FFG7; by sequence model)
- Zymomonas mobilis subsp. mobilis (strain ATCC 31821 / ZM4 / CP4): glnD, Bifunctional uridylyltransferase/uridylyl-removing enzyme (Q5NPH0; by sequence model)

Literature: PMID:18392451
